Protein: Gsk3a (glycogen synthase kinase 3 alpha)
Species: Mus musculus
Database: PhosphoSitePlus regulatory sites
Protein type: EC 2.7.11.1; EC 2.7.11.26; KINASE; Kinase, protein; Protein kinase, CMGC; Protein kinase, Ser/Thr (non-receptor)
UniProt: Q2NL51

Modified sites with a known effect (1):
- S21 phosphorylation: SGRARTSsFAEPGGG | function: protein degradation; enzymatic activity, inhibited; phosphorylation | process: cell motility, induced; apoptosis, induced; cell adhesion, inhibited; transcription, altered; signaling pathway regulation; cytoskeletal reorganization; cell growth, altered; endocytosis, inhibited | note: inhibits DYN2 phosphorylation; regulate platelet activation | PMID 15033922; 15791206; 18851840; 19106302; 22172670; 34638997; 36445308; 38323226
